MNXR194525: 2-heptyl-1-hydroxyquinolin-4(1H)-one methyltransferase

Reaction: S-adenosyl-L-homocysteine + 3-bromo-2-heptyl-1-methoxy-4(1H)-quinolinone + H(+) = 3-bromo-2-heptyl-1-hydroxy-4(1H)-quinolinone + S-adenosyl-L-methionine
Mass and charge balanced.
Compounds:
- S-adenosyl-L-homocysteine (MNXM1102167; chebi:57856), C14H20N6O5S, charge 0, SMILES NC1=NC=NC2=C1N=CN2[C@@H]1O[C@H](CSCC[C@H]([NH3+])C(=O)[O-])[C@@H](O)[C@H]1O
- 3-bromo-2-heptyl-1-methoxy-4(1H)-quinolinone (MNXM1120473; chebi:157779), C17H22BrNO2, charge 0, SMILES CCCCCCCC1=C(Br)C(=O)C2=C(C=CC=C2)N1OC
- H(+) (MNXM1; mnx:PROTON), H, charge 1, SMILES [H+]
- 3-bromo-2-heptyl-1-hydroxy-4(1H)-quinolinone (MNXM1120472; chebi:157778), C16H20BrNO2, charge 0, SMILES CCCCCCCC1=C(Br)C(=O)C2=C(C=CC=C2)N1O
- S-adenosyl-L-methionine (MNXM1363767; chebi:59789), C15H23N6O5S, charge 1, SMILES C[S+](CC[C@H]([NH3+])C(=O)[O-])C[C@H]1O[C@@H](N2C=NC3=C2N=CN=C3N)[C@H](O)[C@@H]1O
EC numbers: 2.1.1.374 (2-heptyl-1-hydroxyquinolin-4(1H)-one methyltransferase)

The same reaction in each source database:
- Rhea 65928: 3-bromo-2-heptyl-1-hydroxy-4(1H)-quinolinone + S-adenosyl-L-methionine = 3-bromo-2-heptyl-1-methoxy-4(1H)-quinolinone + S-adenosyl-L-homocysteine + H(+)
